Target: TMOD2
Organism: Homo sapiens
Identifier: Q9NZR1
Protein name: Tropomodulin-2

Regulation collected from pathway and interaction resources:
- AR (Androgen receptor) regulates transcription of TMOD2 [HTRIdb; PMID 20610535]
- FOXP3 (Forkhead box protein P3) regulates transcription of TMOD2 [HTRIdb; PMID 20554955]

Intercellular roles and location: intracellular